Curated chemical-gene interactions, Comparative Toxicogenomics Database
Organism: Homo sapiens

Effects on cell and tissue processes:
- the compound affects cellular calcium ion homeostasis, in Mesencephalon, Neural Stem Cells, Cell Line, Intracellular Space (PMID 33269408)

Compound: ciguatoxin 2 (MeSH C082191)
